5-dehydro-6-demethoxyfumagillol synthase
KEGG ortholog K21295
Symbol: AF510
EC: 1.14.14.184

## Reactions catalysed
  (+)-exo-beta-Bergamotene + 2 [Reduced NADPH---hemoprotein reductase] + 3 Oxygen <=> 5-Dehydro-6-demethoxyfumagillol + 2 [Oxidized NADPH---hemoprotein reductase] + 3 H2O (R13117)

## Pathways
  Biosynthesis of various antibiotics (map00998)
  Metabolic pathways (map01100)
  Biosynthesis of secondary metabolites (map01110)

## Modules
  Fumagillin biosynthesis, farnesyl-PP => fumagillin (M00969)

## Functional classification
  Enzymes > 1. Oxidoreductases > 1.14  Acting on paired donors, with incorporation or reduction of molecular oxygen > 1.14.14  With reduced flavin or flavoprotein as one donor, and incorporation of one atom of oxygen into the other donor > 1.14.14.184  5-dehydro-6-demethoxyfumagillol synthase

## Cross-references
  COG: COG2124

## References
  Lin HC et al. Generation of complexity in fungal terpene biosynthesis: discovery of a multifunctional cytochrome P450 in the fumagillin pathway. J Am Chem Soc 136:4426-36 (2014) doi:10.1021/ja500881e
